Causal activity model. Organism: Danio rerio.

1. activity of snx27a [mutant phenotype: PMID 34462354]
   is causally upstream of or within midbrain development [mutant phenotype: PMID 34462354]

2. activity of snx27a [mutant phenotype: PMID 34462354]
   is causally upstream of or within axonogenesis [mutant phenotype: PMID 34462354]

3. activity of snx27b [mutant phenotype: PMID 34462354]
   is causally upstream of or within axonogenesis [mutant phenotype: PMID 34462354]

Gene products: snx27a, snx27b

Model: brain development enabled by snx27a and snx27b (D.rerio)